MNXR154438: 1-acylglycerol-3-phosphateO-acyl transferase1(C16:0,C18:1)

Reaction: Lysophosphatidic acid(plasmodium,C16:0) + (9Z)-octadecenoyl-CoA = Phosphatidic acid(plasmodium,C16:0,C18:1) + CoA
Not balanced or not checked.

The same reaction in each source database:
- BiGG AGPAT1_16_0_18_6 (1-acylglycerol-3-phosphateO-acyl transferase1(C16:0,C18:1)): Coenzyme A + Phosphatidic acid(plasmodium,C16:0,C18:1) = Octadecenoyl-CoA (n-C18:1CoA) + Lysophosphatidic acid(plasmodium,C16:0)
